Regulation of gene expression in late stage (branching morphogenesis) pancreatic bud precursor cells

Organism: Homo sapiens
Source: Reactome R-HSA-210744; GO: endocrine pancreas development (GO:0031018)

The properties of transcriptional networks in late stage (branching morphogenesis) pancreatic bud precursor cells are inferred from the properties of well-studied networks in mouse models. In mice, committed but undifferentiated epithelial cells are organized into branching ductal structures. At a molecular level, expression of Pdx1, Nkx2.2, and Nkx6.1 is reduced while Hnf6 expression remains high. Hnf6 mediates the continued expression of Onecut3 and Hnf1 beta and epithelial cell proliferation. As expression of Ngn3 (corresponds to human NEUROG3) rises, endocrine differentiation of the epithelial cells begins (Servitja and Ferrer 2004; Chakrabarti and Mirmira 2003).
References, PMID: 15298336, 12591178

Part of: Regulation of beta-cell development

Steps (the source gives no order; links and order are inferred where one step's product is used by another):

1. NOTCH1 stimulates HES1 transcription
Reaction: HES1 gene => HES1
Location: nucleoplasm
Activators (+): NOTCH1 Coactivator Complex:HES1 Gene (active unit: NOTCH1 Coactivator Complex)
NOTCH1 coactivator complex binds the promoter of HES1 gene and directly stimulates HES1 transcription. HES1 belongs to the bHLH family of transcription factors (Jarriault et al. 1995).
Where:
  NOTCH1 Coactivator Complex:HES1 Gene = complex of NOTCH1 Coactivator Complex, HES1 gene
  NOTCH1 Coactivator Complex = complex of NICD1:RBPJ:SNW1, MAML, CREBBP, EP300, PCAF
  NICD1:RBPJ:SNW1 = complex of SNW1, RBPJ, NOTCH1(1754-2555)
  MAML = any of MAML1, MAML2, MAML3, MAMLD1
  PCAF = any of KAT2B, KAT2A
References, PMID: 7566092
Follows, from another pathway: NOTCH1 Coactivator Complex binds HES1 promoter (in NOTCH1 Intracellular Domain Regulates Transcription)
Next: step 2
Leads on, in another pathway, to: HES1 binds TLE (in NOTCH1 Intracellular Domain Regulates Transcription)

2. HNF6-dependent synthesis of NEUROG3 protein during morphogenesis
Reaction: NEUROG3 gene => NEUROG3
Location: nucleoplasm
Activators (+): ONECUT1
Inhibitors (-): HES1
The NEUROG3 gene is transcribed, its mRNA is translated, and the protein product is transported to the nucleus during morphogenesis of the pancreas. NEUROG3 transcription requires the activity of the HNF6 transcription factor. HES1 represses NEUROG3 transcription. In vivo, the interplay between HNF6 and HES6 deteremines the timing and level of NEUROG3 expression, which is critical for normal development of the pancreas. These events and interactions have not been studied directly in humans, but are inferred from corresponding ones worked out in the mouse.
Follows, from another pathway: HNF1B-dependent synthesis of HNF6 protein (in Regulation of gene expression in early pancreatic precursor cells)
Leads on, in another pathway, to: NEUROG3-dependent synthesis of NKX2-2 (in Regulation of gene expression in endocrine-committed (NEUROG3+) progenitor cells); NEUROG3-dependent synthesis of PAX4 protein (in Regulation of gene expression in endocrine-committed (NEUROG3+) progenitor cells); NEUROG3-dependent synthesis of INSM1 (in Regulation of gene expression in endocrine-committed (NEUROG3+) progenitor cells); NEUROG3-dependent synthesis of NEUROD1 (in Regulation of gene expression in endocrine-committed (NEUROG3+) progenitor cells)

3. HNF6-dependent synthesis of HNF1B protein
Reaction: HNF1B gene => HNF1B
Location: nucleoplasm
Activators (+): ONECUT1
The HNF1B gene is transcribed, its mRNA is translated, and the protein products are transported to the nucleus. HNF1B transcription requires the activity of the HNF6 transcription factor. These events and interactions have not been studied directly in humans, but are inferred from corresponding ones worked out in the mouse.
Follows, from another pathway: HNF1B-dependent synthesis of HNF6 protein (in Regulation of gene expression in early pancreatic precursor cells)

4. HNF6-dependent synthesis of ONECUT3 protein during morphogenesis
Reaction: ONECUT3 gene => ONECUT3
Location: nucleoplasm
Activators (+): ONECUT1
The ONECUT3 gene is transcribed, its mRNA is translated, and the protein product is transported to the nucleus during morphogenesis of the pancreas. ONECUT3 transcription requires the activity of the HNF6 transcription factor. These events and interactions have not been studied directly in humans, but are inferred from corresponding ones worked out in the mouse.
Follows, from another pathway: HNF1B-dependent synthesis of HNF6 protein (in Regulation of gene expression in early pancreatic precursor cells)

Participating genes (16): CREBBP, EP300, HES1, HNF1B, KAT2A, KAT2B, MAML1, MAML2, MAML3, MAMLD1, NEUROG3, NOTCH1, ONECUT1, ONECUT3, RBPJ, SNW1